A microbial biotransformation rule
Aerobic Likelihood: Unlikely
EAWAG-BBD Reaction(s):
- Acetylene (C#C) + reduced ferrodoxin + 2H+ + ATP + H2O => Ethylene (C=C) + oxidized ferrodoxin + ADP + Pi; catalysed by nitrogenase (EC 1.18.6.1); reference: Lowe DJ, Fisher K, Thorneley RN. Biochem J (1990) 272(3): 621-5.
Enzymes whose known reactions match this rule in silico (enviLink): nitrogenase (EC 1.18.6.1).

Rule bt0070: Alkyne -> Alkene.